MNXR184506: reaction in the MetaNetX namespace

Reaction: 1-acyl,2-(7Z)-hexadecenoate-monogalactosyldiacylglycerol (MNXM147669) + 2 Oxidized-ferredoxins (MNXM588581) + 2 H2O (WATER) = 1-acyl,2-palmitoyl-monogalactosyldiacylglycerol (MNXM148593) + 2 Reduced-ferredoxins (MNXM681091) + O2 (MNXM735438)
Not balanced or not checked.
Compounds:
- 1-acyl,2-(7Z)-hexadecenoate-monogalactosyldiacylglycerol (MNXM147669; metacycM:CPD-17296), C26H45O10*, charge 0, SMILES [*]C(=O)OC[C@H](CO[C@@H]1O[C@H](CO)[C@H](O)[C@H](O)[C@H]1O)OC(=O)CCCCC/C=C\CCCCCCCC
- Oxidized-ferredoxins (MNXM588581; seedM:cpd27757), Fe2S2*8, charge 6, SMILES [*][*][Fe+3]1([*][*])S[Fe+3]([*][*])([*][*])S1
- H2O (WATER; mnx:WATER), H2O, charge 0, SMILES [H]O[H]
- 1-acyl,2-palmitoyl-monogalactosyldiacylglycerol (MNXM148593; metacycM:CPD-17295), C26H47O10*, charge 0, SMILES [*]C(=O)OC[C@H](CO[C@@H]1O[C@H](CO)[C@H](O)[C@H](O)[C@H]1O)OC(=O)CCCCCCCCCCCCCCC
- Reduced-ferredoxins (MNXM681091; seedM:cpd28082), Fe2S2*8, charge 5, SMILES [*][*][Fe+2]1([*][*])S[Fe+3]([*][*])([*][*])S1
- O2 (MNXM735438; chebi:15379), O2, charge 0, SMILES O=O

The same reaction in each source database:
- ModelSEED rxn42253: O2 + 2 H+ + 2 Reduced-ferredoxins + CPD-17295 = 2 H2O + 2 Oxidized-ferredoxins + CPD-17296
